Pathway figure: Signaling pathways of TGFB and Wnt involved in joint pathophysiology
Paper: Molecular Signaling Interactions and Transport at the Osteochondral Interface: A Review. Mateus Oliveira Silva, et al. Front Cell Dev Biol. 2020;8:750. PMC7466715, FIGURE 3
Possible Homo sapiens genes, matched automatically to the figure's text: LRP5, SMAD5, SMAD1, CTNNB1, SMAD2, SMAD3

Caption: Schematic representation of the signaling pathways of TGF-β and Wnt involved in joint pathophysiology. TGF-β can bind to ALK5, that activates SMAD2/3 leading to chondrocyte homeostasis (blue pathway arrows). TGF-β can also bind to ALK1, activating SMAD1/5/8 that may lead to hypertrophic phenotype of chondrocytes (red pathway arrows). Wnt binds to receptors Fz or LRP5/6 activating β-catenin synthesis. A healthy expression of β-catenin leads to bone/cartilage homeostasis (purple pathway arrows) while imbalanced β-catenin can result in an OA-phenotype (pink pathway arrows).
